MNXR178579: RXN4KF-24.c

Reaction: oryzalexin C (MNXM148388) = 3-Hydroxy-7-oxo-sandaracopimaradien (MNXM484246)
Not balanced or not checked.

The same reaction in each source database:
- ModelSEED rxn28862 (RXN4KF-24.c): 3-Hydroxy-7-oxo-sandaracopimaradien = 2 H+ + 3,7-Dioxo-sandaracopimaradien
